Organism: Chlamydia trachomatis serovar L2 (strain ATCC VR-902B / DSM 19102 / 434/Bu)

Member: Glycerol-3-phosphate dehydrogenase [NAD(P)+], gene gpsA (CTL0083), UniProt B0B8U0, EC 1.1.1.94
  dihydroxyacetone phosphate + NADH + H(+) => sn-glycerol 3-phosphate + NAD(+) [RHEA:11092]
  dihydroxyacetone phosphate + NADPH + H(+) => sn-glycerol 3-phosphate + NADP(+) [RHEA:11096]
  Location: Cytoplasm
  Evidence for the pathway: by sequence model

Pathway: glycerophospholipid metabolism (membrane lipid metabolism) in Chlamydia trachomatis serovar L2 (strain ATCC VR-902B / DSM 19102 / 434/Bu).
